Mdm1: innate immunity interactions
Curated in InnateDB. Organism: Mus musculus.

Tal1 interacts with Mdm1 (physical association; Mdm1 dna). chromatin immunoprecipitation assay, hematopoietic progenitor cell, hematopoietic cell line, PMID 19346495